Candidate Homo sapiens genes, from OCR of the figure and alias matching: SIRT1, FOXO1, ATG7
Candidate Mus musculus genes, from OCR of the figure and alias matching: Sirt1, Foxo1, ac, Atg7, cir

Caption: The proposed scheme for the possible mechanism of EA pretreatment suppresses CIR-induced autophagy via the SIRT1-FOXO1 signaling pathway. EA pretreatment at GV20, LI11, and ST36 significantly alleviated neurological deficits, reduced infarct volume, increased the dendritic spine density of cortical neurons, decreased the LC3-II/LC3-I ratio, and up-regulated p62 level. The above beneficial effects may be achieved by the activation of SITR1 and the inhibition of acetylation of FOXO1, as well as the suppression of Atg7 expression and the interaction of Ac-FOXO1 and Atg7.
Paper: Electroacupuncture ameliorates cerebral ischemia/reperfusion injury by suppressing autophagy via the SIRT1-FOXO1 signaling pathway. Zhi-Gang Mei, et al. Aging (Albany NY). 2020 Jul 15;12(13):13187-13205. PMC7377856, F7
Pathway figure: Proposed scheme for the possible mechanism of EA pretreatment suppresses CIR-induced autophagy via the SIRT1-FOXO1 signaling pathway
